Organism: Homo sapiens
Source: CORUM
Cell line: Sf9 cells
Purification: coimmunoprecipitation
Reference: PMID 25733868

Subunits (3):
- GNG3 (G protein subunit gamma 3): Guanine nucleotide-binding protein G(I)/G(S)/G(O) subunit gamma-3
- GNB5 (G protein subunit beta 5): Guanine nucleotide-binding protein subunit beta-5
- GNAS (GNAS complex locus): Guanine nucleotide-binding protein G(s) subunit alpha isoforms short

Complex: Heterotrimeric G protein complex (GNAS-L, GNB5, GNG3)
GNAS is alternatively spliced, the variant in this complex is GNAS-L.
Synonyms: GNAS-L-GNB5-GNG3 complex; G protein alpha-beta-gamma trimer; G-protein alpha(s)-L-beta5-gamma3 complex
Functions: heterotrimeric G-protein complex; signal transduction; regulation of G protein-coupled receptor signaling pathway
